Pathway figure: Interfaces Between Signal Transduction Pathways: IGF-1/mTor, p53 and the Parkinson Disease Pathway
Paper: The Interfaces Between Signal Transduction Pathways: IGF-1/mTor, p53 and the Parkinson Disease Pathway. Arnold J. Levine, et al. Oncotarget. 2012 Nov;3(11):1301-1307. PMC3717794, Figure 2
Automatic matches of the figure's words to Homo sapiens gene names (unchecked): TIGAR, GLS2, BAX

Caption: p53 is able to reduce the flux through the glycolytic pathway and increase oxidative phosphorylation, and in doing so opposes the Warburg effect. p53 is also able to regulate oxidative stress, through increasing it or decreasing it. It can play an antioxidant role and protect cells from high levels of ROS, promoting cell survival or a pro-oxidant activity that contributes to removal of a damaged or stressed cell. Abbreviations: APAF-1, apoptotic peptidase activating factor 1; BAX, BCL2-associated X protein; GLS-2, glutaminase 2; PINK, pten-induced putative kinase 1; PUMA, p53 upregulated modulator of apoptosis; ROS, reactive oxygen species; SCO2, synthesis of cytochrome c oxidase; TIGAR, TP53-induced glycolysis and apoptosis regulator; Tx, transformed cell.
